Organism: Homo sapiens

Regulation collected from pathway and interaction resources:
NRXN1 (Neurexin-1) acts on [this gene product] [CellChatDB, CellPhoneDB; PMID 20064387, 20064388, 20519524]
NRXN1 (Neurexin-1-beta) acts on [this gene product] [CellChatDB, CellPhoneDB; PMID 20064387, 20064388, 20519524]
NRXN2 (Neurexin-2) acts on [this gene product] [CellChatDB, CellPhoneDB; PMID 20064387, 20064388, 20519524]
NRXN2 (Neurexin-2-beta) acts on [this gene product] [CellChatDB, CellPhoneDB; PMID 20064387, 20064388, 20519524]
NRXN3 (Neurexin-3-beta) acts on [this gene product] [CellChatDB, CellPhoneDB; PMID 20064387, 20064388, 20519524]
NRXN3 (Neurexin-3) acts on [this gene product] [CellChatDB, CellPhoneDB; PMID 20064387, 20064388, 20519524]
E2F4 (Transcription factor E2F4) regulates transcription of [this gene product] [HTRIdb; PMID 17531812]

Intercellular roles and location: cell surface, cell surface ligand, ecm, intracellular, plasma membrane, plasma membrane transmembrane, receptor, transmembrane, transmembrane predicted

Target: LRRTM1
Identifier: Q86UE6
Protein name: Leucine-rich repeat transmembrane neuronal protein 1